homocysteine thiolactone
Homo sapiens, Comparative Toxicogenomics Database, MeSH C007957

Homocysteine thiolactone results in increased metabolism of protein:
- ALB (PMID 33788065)

Homocysteine thiolactone results in increased activity of protein:
- CASP3 (PMID 16715183)

Homocysteine thiolactone results in increased secretion of protein:
- CXCL8 (PMID 16715183)

Interactions in context:
- [homocysteine thiolactone results in increased metabolism of ALB protein] affects the reaction [ALB protein binds to Bilirubin] (PMID 33788065)
- Ascorbic Acid affects the reaction [homocysteine thiolactone results in increased secretion of CXCL8 protein] (PMID 16715183)
- Vitamin E affects the reaction [homocysteine thiolactone results in increased secretion of CXCL8 protein] (PMID 16715183)

Effects on cell and tissue processes:
- homocysteine thiolactone results in increased apoptotic DNA fragmentation, in Human Umbilical Vein Endothelial Cells (PMID 16715183)
- Ascorbic Acid affects the reaction [homocysteine thiolactone results in increased cell death], in Human Umbilical Vein Endothelial Cells (PMID 16715183)
- homocysteine thiolactone results in increased cell death, in Human Umbilical Vein Endothelial Cells (PMID 16715183)
- Vitamin E affects the reaction [homocysteine thiolactone results in increased cell death], in Human Umbilical Vein Endothelial Cells (PMID 16715183)
- homocysteine thiolactone promotes the reaction [3-deazaadenosine results in decreased histamine secretion mediated by immunoglobulin], in Mast Cells (PMID 6206873)
- homocysteine thiolactone promotes the reaction [Adenosine results in decreased histamine secretion mediated by immunoglobulin], in Mast Cells (PMID 6206873)
- homocysteine thiolactone promotes the reaction [[Adenosine co-treated with 9-(2-hydroxy-3-nonyl)adenine] results in decreased leukocyte chemotaxis], in Leukocytes (PMID 279007)
